MNXR201624: reaction in the MetaNetX namespace

Reaction: PMF [side 1] + L-phenylalanyl-L-phenylalanine [side 1] = PMF [side 2] + L-phenylalanyl-L-phenylalanine [side 2]
Mass and charge balanced. Transport between compartments.
Compounds:
- PMF (MNXM01; mnx:PMF), H, charge 1, SMILES [H+]
- L-phenylalanyl-L-phenylalanine (MNXM1371316; chebi:191205), C18H20N2O3, charge 0, SMILES [NH3+][C@@H](CC1=CC=CC=C1)C(=O)N[C@@H](CC1=CC=CC=C1)C(=O)[O-]

The same reaction in each source database:
- Rhea 71707: L-phenylalanyl-L-phenylalanine(out) + H(+)(out) = L-phenylalanyl-L-phenylalanine(in) + H(+)(in)
